Selenocysteinyl-tRNA(Sec) biosynthesis in Thermoanaerobacter sp. (strain X514)

Class: Aminoacyl-tRNA biosynthesis

Sub-pathway: L-seryl-tRNA(Sec) from L-serine and tRNA(Sec)
Step 1 of 1: Serine--tRNA ligase, gene serS (Teth514_0028), UniProt B0K0Z5, EC 6.1.1.11
  tRNA(Ser) + L-serine + ATP = L-seryl-tRNA(Ser) + AMP + diphosphate + H(+) [RHEA:12292]
  tRNA(Sec) + L-serine + ATP = L-seryl-tRNA(Sec) + AMP + diphosphate + H(+) [RHEA:42580]
  Location: Cytoplasm
  Evidence for the pathway: by sequence model
